Data on one enzyme class from the literature (BRENDA)
Reaction: 6 ATP + 3 2,3-dihydroxybenzoate + 3 L-serine = enterobactin + 6 AMP + 6 diphosphate

Bryce, G.F.; Weller, R.; Brot, N. Studies on the enzymatic synthesis of 2,3-dihydroxy-N-benzoyl-L-serine in Escherichia coli (1971), Biochem. Biophys. Res. Commun., 42, 871-879.
Organisms: Escherichia coli
Substrates and products: ATP + 2,3-dihydroxybenzoate + L-Ser -> Products of ATP breakdown + N-(2,3-dihydroxybenzoyl)-L-Ser
Metals and ions: Mg2+ (stimulates)

Bryce, G.F.; Brot, N. Iron transport in Escherichia coli and its relation to the repression of 2,3-dihydroxy-N-benzoyl-L-serine synthetase (1971), Arch. Biochem. Biophys., 142, 399-406.
Organisms: Escherichia coli
Substrates and products: ATP + 2,3-dihydroxybenzoate + L-Ser -> Products of ATP breakdown + N-(2,3-dihydroxybenzoyl)-L-Ser

Brot, N.; Goodwin, J. Regulation of 2,3-dihydroxybenzoylserine synthetase by iron (1968), J. Biol. Chem., 243, 510-513.
Organisms: Escherichia coli
Substrates and products: ATP + 2,3-dihydroxybenzoate + L-Ser -> Products of ATP breakdown + N-(2,3-dihydroxybenzoyl)-L-Ser

Brot, N.; Goodwin, J.; Fales, H. In vivo and in vitro formation of 2,3-dihydroxybenzoylserine by Escherichia coli K12 (1966), Biochem. Biophys. Res. Commun., 25, 454-461.
Organisms: Escherichia coli, Escherichia coli 2276
Substrates and products: ATP + 2,3-dihydroxybenzoate + L-Ser -> Products of ATP breakdown + N-(2,3-dihydroxybenzoyl)-L-Ser (specific for the substrates) [Escherichia coli, Escherichia coli 2276]

McCray, J.W.; Herrmann, K.M. Derepression of certain aromatic amino acid biosynthetic enzymes of Escherichia coli K-12 by growth in Fe3+-deficient medium (1976), J. Bacteriol., 125, 608-615.
Organisms: Escherichia coli
Substrates and products: ATP + 2,3-dihydroxybenzoate + L-Ser -> Products of ATP breakdown + N-(2,3-dihydroxybenzoyl)-L-Ser

Reichert, J.; Sakaitani, M.; Walsh, C.T. Characterization of EntF as a serine-activating enzyme (1992), Protein Sci., 1, 549-556.
Organisms: Escherichia coli
Reaction and mechanism: 6 ATP + 3 2,3-dihydroxybenzoate + 3 L-serine = enterobactin + 6 AMP + 6 diphosphate (L-Ser-adenylate is an enzyme-bound intermediate)
Substrates and products: ATP + 2,3-dihydroxybenzoate + L-Ser -> Products of ATP breakdown + N-(2,3-dihydroxybenzoyl)-L-Ser; Ser-dependent ATP-diphosphate exchange
KM: 260 mM for L-Ser (ATP-diphosphate exchange)
kcat: 12.7 s-1 for L-Ser (L-Ser-dependent ATP-diphosphate exchange)

Gehring, A.M.; Mori, I.; Walsh, C.T. Reconstitution and characterization of the Escherichia coli enterobactin synthetase from EntB, EntE, and EntF (1998), Biochemistry, 37, 2648-2659.
Organisms: Escherichia coli
Natural substrates and products: ATP + 2,3-dihydroxybenzoate + L-serine -> N-(2,3-dihydroxybenzoyl)-L-serine + AMP + diphosphate (component of enterobactin synthetase activity that specifically transfers the dihydroxybenzoate acyl group onto holo-entB)
Substrates and products: ATP + 2,3-dihydroxybenzoate + L-serine -> N-(2,3-dihydroxybenzoyl)-L-serine + AMP + diphosphate
Subunits: monomer (1 * 59000, deduced from nucleotide sequence)
Molecular weight: 59000 Da (1 * 59000, deduced from nucleotide sequence); 66000 Da (gel filtration)
Purification: recombinant EntE

Ehmann, D.E.; Shaw-Reid, C.A.; Losey, H.C.; Walsh, C.T. The EntF and EntE adenylation domains of Escherichia coli enterobactin synthetase: sequestration and selectivity in acyl-AMP transfers to thiolation domain cosubstrates (2000), Proc. Natl. Acad. Sci. USA, 97, 2509-2514.
Organisms: Escherichia coli
Natural substrates and products: ATP + 2,3-dihydroxybenzoate + L-serine -> N-(2,3-dihydroxybenzoyl)-L-serine + AMP + diphosphate (component of enterobactin synthetase activity that specifically transfers the dihydroxybenzoate acyl group onto holo-entB)
Substrates and products: ATP + 2,3-dihydroxybenzoate + L-serine -> N-(2,3-dihydroxybenzoyl)-L-serine + AMP + diphosphate
Cloning: overexpression of EntE in Escherichia coli
Purification: recombinant EntE

Sikora, A.L.; Wilson, D.J.; Aldrich, C.C.; Blanchard, J.S. Kinetic and inhibition studies of dihydroxybenzoate-AMP ligase from Escherichia coli (2010), Biochemistry, 49, 3648-3657.
Organisms: Escherichia coli
Reaction and mechanism: 6 ATP + 3 2,3-dihydroxybenzoate + 3 L-serine = enterobactin + 6 AMP + 6 diphosphate (bi-uni-uni-bi ping-pong kinetic mechanism)
Natural substrates and products: 6 ATP + 3 2,3-dihydroxybenzoate + 3 L-serine -> enterobactin + 6 AMP + 6 diphosphate (overall reaction. EntB, -D, -E, and -F are then required to catalyze the ATP-dependent assembly of enterobactin from three molecules each of 2,3-dihydroxybenzoate and L-serine. EntD, a phosphopantetheinyl transferase, uses coenzyme A to phosphopantetheinylate S245 of the aryl carrier protein domain of EntB. Next, EntE catalyzes the transfer of 2,3-dihydroxybenzoate onto the phosphopantetheinylated (holo) EntB to yield the covalently arylated EntB. Finally, arylated EntB, ATP, and L-serine are used as substrates for the reaction catalyzed by EntF to generate enterobactin); 6 ATP + 3 2,3-dihydroxybenzoate + 3 L-serine -> enterobactin + 6 AMP + 6 diphosphate (overall reaction. EntB, -D, -E, and -F are then required to catalyze the ATP-dependent assembly of enterobactin from three molecules each of 2,3-dihydroxybenzoate and L-serine. EntD, a phosphopantetheinyl transferase, uses coenzyme A to phosphopantetheinylate S245 of the aryl carrier protein domain of EntB. Next, EntE catalyzes the transfer of 2,3-dihydroxybenzoate onto the phosphopantetheinylated (holo)EntB to yield the covalently arylated EntB. Finally, arylated EntB, ATP, and L-serine are used as substrates for the reaction catalyzed by EntF to generate enterobactin); ATP + 2,3-dihydroxybenzoate + phosphopantetheinylated EntB -> arylated EntB + AMP + diphosphate (reaction of EntE); ATP + arylated EntB + L-serine -> enterobactin + AMP + diphosphate (reaction of EntF)
Substrates and products: ATP + 3-hydroxybenzoate + phosphopantetheinylated EntB -> arylated EntB + AMP + diphosphate (reaction of EntE); ATP + 4-aminosalicylic acid + phosphopantetheinylated EntB -> arylated EntB + AMP + diphosphate (reaction of EntE); ATP + salicylic acid + phosphopantetheinylated EntB -> arylated EntB + AMP + diphosphate (reaction of EntE); no activity with 4-aminobenzoic acid
Cofactors: ATP
Metals and ions: Mg2+ (required)
Inhibitors (-): 5'-O-[N-(2,3-dihydroxybenzoyl)sulfamoyl]adenosine; 5'-O-[N-(salicyl)sulfamoyl]adenosine
Ki: thermodynamics and inhibition kinetics, stopped-flow measurements
KM: two possible kinetic mechanisms can explain nonlinear kinetics: one-step slow association and two-step isomerization, bi-uni-uni-bi ping-pong kinetic mechanism, kinetic analysis, overview; 0.0025 mM for 2,3-Dihydroxybenzoate (pH 7.8, 25°C, recombinant EntE); 0.0029 mM for phosphopantetheinylated EntB (pH 7.8, 25°C, recombinant EntE); 0.07 mM for salicylic acid (pH 7.8, 25°C, recombinant EntE); 0.07 mM for 3-hydroxybenzoate (pH 7.8, 25°C, recombinant EntE); 0.43 mM for ATP (pH 7.8, 25°C, recombinant EntE); 3.1 mM for 4-aminosalicylic acid (pH 7.8, 25°C, recombinant EntE)
kcat: 0.3 s-1 for 3-hydroxybenzoate (pH 7.8, 25°C, recombinant EntE); 0.8 s-1 for salicylic acid (pH 7.8, 25°C, recombinant EntE); 2.8 s-1 for ATP (pH 7.8, 25°C, recombinant EntE); 2.8 s-1 for 2,3-Dihydroxybenzoate (pH 7.8, 25°C, recombinant EntE); 2.8 s-1 for phosphopantetheinylated EntB (pH 7.8, 25°C, recombinant EntE); 4.4 s-1 for 4-aminosalicylic acid (pH 7.8, 25°C, recombinant EntE)
kcat/KM: 4.6 mM-1 s-1 for 3-hydroxybenzoate (pH 7.8, 25°C, recombinant EntE); 11 mM-1 s-1 for salicylic acid (pH 7.8, 25°C, recombinant EntE); 15 mM-1 s-1 for 4-aminosalicylic acid (pH 7.8, 25°C, recombinant EntE); 390 mM-1 s-1 for ATP (pH 7.8, 25°C, recombinant EntE); 880 mM-1 s-1 for 2,3-Dihydroxybenzoate (pH 7.8, 25°C, recombinant EntE); 980 mM-1 s-1 for phosphopantetheinylated EntB (pH 7.8, 25°C, recombinant EntE)
Function: metabolism (chorismate is converted to 2,3-dihydroxybenzoate via the sequential catalytic activities of EntC, -B, and -A)
pH optimum: 7.8 (assay at)
Temperature optimum: 25 °C (assay at)
Cloning: gene entE, expression in Escherichia coli strain BL21(DE3); gene entE, expression of His-tagged EntE in Escherichia coli strain BL21(DE3)
Purification: recombinant His-tagged EntE from Escherichia coli strain BL21(DE3) by nickel affinity chromatography

Enzyme: EC 6.3.2.14: enterobactin synthase.
Class: enterobactin synthase
BRENDA pathways: enterobactin biosynthesis
KEGG pathways: Biosynthesis of secondary metabolites
Bryce 1971b, Protein: enzyme activity does not appear until the intracellular iron concentration falls to about 22*10-19 M/cell
Brot 1968, Protein: K-12; vitamin B12 auxotroph; enzyme activity is controlled by the concentration of iron in the growth medium
Brot 1966, Protein: K-12; enzyme activity is controlled by the concentration of iron in the growth medium [Escherichia coli]
McCray 1976, Protein: K-12; enzyme activity is controlled by the concentration of iron in the growth medium
Reichert 1992, Protein: overexpressed
Gehring 1998, Names used: EntE (component of the enterobactin i.e. Tris-(N-(2,3-dihydroxybenzoyl)serine)trilactone, synthetase activity)
Ehmann 2000, Names used: EntE (component of the enterobactin i.e. Tris-(N-(2,3-dihydroxybenzoyl)serine)trilactone, synthetase activity)
Sikora 2010, Protein: entB (P0ADI4), entE (P10378), entF (P11454) (entB (P0ADI4): gene entB; gene entB; entE (P10378): gene entE; gene entE; entF (P11454): gene entF; gene entF)